Source: MetaCyc pathway diagram

Processes:
1. gln + chorismate <=> H+ + pyruvate + anthranilate + glu
   catalysed by: anthranilate synthase (TrpE, TrpD) (needs or is activated by Mg2+) (inhibited by 7-methyl-L-tryptophan, trp); anthranilate synthase (TrpE, TrpG); PhnAB (PhnB, PhnA); anthranilate synthase (TrpG, TrpE) (inhibited by trp); anthranilate synthase (anthranilate synthase α subunit, anthranilate synthase β subunit); anthranilate synthase (TrpGD, TrpE)
2. ATP + coenzyme A + anthranilate <=> diphosphate + AMP + anthraniloyl-CoA
   catalysed by: benzoate-CoA ligase (anaerobic); benzoate-CoA ligase; aerobic 2-aminobenzoate-CoA ligase type 2; anthranilate-CoA ligase; aerobic 2-aminobenzoate-CoA ligase type I; anaerobic aminobenzoate-CoA ligase; PqsA; RauF
3. a [PqsD protein]-S-anthraniloyl-L-cysteine + H+ + malonyl-CoA => CO2 + (2-aminobenzoyl)acetyl-CoA + a [PqsD protein]-L-cysteine
4. anthraniloyl-CoA + a [PqsD protein]-L-cysteine => a [PqsD protein]-S-anthraniloyl-L-cysteine + coenzyme A
5. (2-aminobenzoyl)acetyl-CoA => 4-hydroxy-2(1H)-quinolone + coenzyme A

This is the pathway 4-hydroxy-2(1H)-quinolone biosynthesis

Identifier: PWY-6661
